Reaction: gamma-carotene (MNXM1048) + 2 Acceptor (MNXM8975) = 2 Reduced acceptor (MNXM1102419) + chlorobactene (MNXM7163)
Not balanced or not checked.
Compounds:
- gamma-carotene (MNXM1048; chebi:27740), C40H56, charge 0, SMILES CC(C)=CCC/C(C)=C/C=C/C(C)=C/C=C/C(C)=C/C=C/C=C(C)/C=C/C=C(C)/C=C/C1=C(C)CCCC1(C)C
- Acceptor (MNXM8975; keggC:C00028)
- Reduced acceptor (MNXM1102419; keggC:C00030)
- chlorobactene (MNXM7163; chebi:80167), C40H52, charge 0, SMILES CC(C)=CCC/C(C)=C/C=C/C(C)=C/C=C/C(C)=C/C=C/C=C(C)/C=C/C=C(C)/C=C/C1=C(C)C=CC(C)=C1C

The same reaction in each source database:
- KEGG: gamma-Carotene + 2 Acceptor <=> Chlorobactene + 2 Reduced acceptor

Names: gamma-carotene:acceptor oxidoreductase/methyltranferase (phi-ring forming); carotenoid phi-ring synthase
EC numbers: 1.3.99.39 (carotenoid phi-ring synthase)
Source identifiers: KEGG R07541
MetaNetX MNXR149963
